One subsystem of OptFlux repository model AraGEM, a genome-scale metabolic model of Arabidopsis thaliana: 19 reactions and 17 genes.

1. glutathione S-transferase, putative, EC 2.5.1.18, 5.2.1.-
   (1R,2S)-Naphthalene 1,2-oxide + Glutathione -> (1R)-Hydroxy-(2R)-glutathionyl-1,2-dihydronaphthalene  (cytosol)
   Genes: GSTF7 or GSTF5 or GSTF4 or AT1G65820 or GSTF3 or GSTU6 or GSTU4 or GSTU2 or GSTU1 or GSTF9 or GSTF8 or GSTF11 or GSTU27

2. glutathione S-transferase, putative, EC 2.5.1.18, 5.2.1.-
   (1S,2R)-Naphthalene 1,2-oxide + Glutathione -> (1R)-Glutathionyl-(2R)-hydroxy-1,2-dihydronaphthalene  (cytosol)
   Genes: GSTF7 or GSTF5 or GSTF4 or AT1G65820 or GSTF3 or GSTU6 or GSTU4 or GSTU2 or GSTU1 or GSTF9 or GSTF8 or GSTF11 or GSTU27

3. glutathione S-transferase, putative, EC 2.5.1.18, 5.2.1.-
   (1S,2R)-Naphthalene 1,2-oxide + Glutathione -> (1S)-Hydroxy-(2S)-glutathionyl-1,2-dihydronaphthalene  (cytosol)
   Genes: GSTF7 or GSTF5 or GSTF4 or AT1G65820 or GSTF3 or GSTU6 or GSTU4 or GSTU2 or GSTU1 or GSTF9 or GSTF8 or GSTF11 or GSTU27

4. glutathione S-transferase, putative, EC 2.5.1.18, 5.2.1.-
   1-Nitronaphthalene-7,8-oxide + Glutathione -> 1-Nitro-7-hydroxy-8-glutathionyl-7,8-dihydronaphthalene  (cytosol)
   Genes: GSTF7 or GSTF5 or GSTF4 or AT1G65820 or GSTF3 or GSTU6 or GSTU4 or GSTU2 or GSTU1 or GSTF9 or GSTF8 or GSTF11 or GSTU27

5. glutathione S-transferase, putative, EC 2.5.1.18, 5.2.1.-
   1-Nitronaphthalene-7,8-oxide + Glutathione -> 1-Nitro-7-glutathionyl-8-hydroxy-7,8-dihydronaphthalene  (cytosol)
   Genes: GSTF7 or GSTF5 or GSTF4 or AT1G65820 or GSTF3 or GSTU6 or GSTU4 or GSTU2 or GSTU1 or GSTF9 or GSTF8 or GSTF11 or GSTU27

6. glutathione S-transferase, putative, EC 2.5.1.18, 5.2.1.-
   1-Nitronaphthalene-5,6-oxide + Glutathione -> 1-Nitro-5-hydroxy-6-glutathionyl-5,6-dihydronaphthalene  (cytosol)
   Genes: GSTF7 or GSTF5 or GSTF4 or AT1G65820 or GSTF3 or GSTU6 or GSTU4 or GSTU2 or GSTU1 or GSTF9 or GSTF8 or GSTF11 or GSTU27

7. glutathione S-transferase, putative, EC 2.5.1.18, 5.2.1.-
   1-Nitronaphthalene-5,6-oxide + Glutathione -> 1-Nitro-5-glutathionyl-6-hydroxy-5,6-dihydronaphthalene  (cytosol)
   Genes: GSTF7 or GSTF5 or GSTF4 or AT1G65820 or GSTF3 or GSTU6 or GSTU4 or GSTU2 or GSTU1 or GSTF9 or GSTF8 or GSTF11 or GSTU27

8. glutathione S-transferase, putative, EC 2.5.1.18, 5.2.1.-
   Bromobenzene-3,4-oxide + Glutathione -> 3,4-Dihydro-3-hydroxy-4-S-glutathionyl bromobenzene  (cytosol)
   Genes: GSTF7 or GSTF5 or GSTF4 or AT1G65820 or GSTF3 or GSTU6 or GSTU4 or GSTU2 or GSTU1 or GSTF9 or GSTF8 or GSTF11 or GSTU27

9. glutathione S-transferase, putative, EC 2.5.1.18, 5.2.1.-
   Bromobenzene-2,3-oxide + Glutathione -> 2,3-Dihydro-2-S-glutathionyl-3-hydroxy bromobenzene  (cytosol)
   Genes: GSTF7 or GSTF5 or GSTF4 or AT1G65820 or GSTF3 or GSTU6 or GSTU4 or GSTU2 or GSTU1 or GSTF9 or GSTF8 or GSTF11 or GSTU27

10. glutathione S-transferase, putative, EC 2.5.1.18, 5.2.1.-
   Benzo[a]pyrene-4,5-oxide + Glutathione -> 4,5-Dihydro-4-hydroxy-5-S-glutathionyl-benzo[a]pyrene  (cytosol)
   Genes: GSTF7 or GSTF5 or GSTF4 or AT1G65820 or GSTF3 or GSTU6 or GSTU4 or GSTU2 or GSTU1 or GSTF9 or GSTF8 or GSTF11 or GSTU27

11. glutathione S-transferase, putative, EC 2.5.1.18, 5.2.1.-
   Benzo[a]pyrene-7,8-diol + Glutathione -> 7,8-Dihydro-7-hydroxy-8-S-glutathionyl-benzo[a]pyrene + H2O_c  (cytosol)
   Genes: GSTF7 or GSTF5 or GSTF4 or AT1G65820 or GSTF3 or GSTU6 or GSTU4 or GSTU2 or GSTU1 or GSTF9 or GSTF8 or GSTF11 or GSTU27

12. glutathione S-transferase, putative, EC 2.5.1.18, 5.2.1.-
   2,2-Dichloroacetaldehyde + Glutathione -> S-(2,2-Dichloro-1-hydroxy)ethyl glutathione  (cytosol)
   Genes: GSTF7 or GSTF5 or GSTF4 or AT1G65820 or GSTF3 or GSTU6 or GSTU4 or GSTU2 or GSTU1 or GSTF9 or GSTF8 or GSTF11 or GSTU27

13. glutathione S-transferase, putative, EC 2.5.1.18, 5.2.1.-
   1,1-Dichloroethylene epoxide + Glutathione -> 2-(S-Glutathionyl)acetyl chloride + HCl  (cytosol)
   Genes: GSTF7 or GSTF5 or GSTF4 or AT1G65820 or GSTF3 or GSTU6 or GSTU4 or GSTU2 or GSTU1 or GSTF9 or GSTF8 or GSTF11 or GSTU27

14. glutathione S-transferase, putative, EC 2.5.1.18, 5.2.1.-
   2-(S-Glutathionyl)acetyl chloride + Glutathione -> 2-(S-Glutathionyl)acetyl glutathione + HCl  (cytosol)
   Genes: GSTF7 or GSTF5 or GSTF4 or AT1G65820 or GSTF3 or GSTU6 or GSTU4 or GSTU2 or GSTU1 or GSTF9 or GSTF8 or GSTF11 or GSTU27

15. glutathione S-transferase, putative, EC 2.5.1.18, 5.2.1.-
   Chloroacetyl chloride + Glutathione -> S-(2-Chloroacetyl)glutathione + HCl  (cytosol)
   Genes: GSTF7 or GSTF5 or GSTF4 or AT1G65820 or GSTF3 or GSTU6 or GSTU4 or GSTU2 or GSTU1 or GSTF9 or GSTF8 or GSTF11 or GSTU27

16. glutathione S-transferase, putative, EC 2.5.1.18, 5.2.1.-
   Trichloroethene + Glutathione -> S-(1,2-Dichlorovinyl)glutathione + HCl  (cytosol)
   Genes: GSTF7 or GSTF5 or GSTF4 or AT1G65820 or GSTF3 or GSTU6 or GSTU4 or GSTU2 or GSTU1 or GSTF9 or GSTF8 or GSTF11 or GSTU27

17. alcohol dehydrogenase, putative, EC 1.1.1.284
   Chloral hydrate + NADH + H+_c -> Trichloroethanol + NAD+ + H2O_c  (cytosol)
   Genes: AT1G22430 or AT1G22440 or AT5G42250 or HOT5

18. glutathione S-transferase, putative, EC 2.5.1.18, 5.2.1.-
   1,2-Dibromoethane + Glutathione -> Glutathione episulfonium ion + 2 Hydrobromic acid  (cytosol)
   Genes: GSTF7 or GSTF5 or GSTF4 or AT1G65820 or GSTF3 or GSTU6 or GSTU4 or GSTU2 or GSTU1 or GSTF9 or GSTF8 or GSTF11 or GSTU27

19. glutathione S-transferase, putative, EC 2.5.1.18, 5.2.1.-
   2-Bromoacetaldehyde + Glutathione -> S-(Formylmethyl)glutathione + Hydrobromic acid  (cytosol)
   Genes: GSTF7 or GSTF5 or GSTF4 or AT1G65820 or GSTF3 or GSTU6 or GSTU4 or GSTU2 or GSTU1 or GSTF9 or GSTF8 or GSTF11 or GSTU27

Genes: GSTF7, GSTF5, GSTF4, AT1G65820, GSTF3, GSTU6, GSTU4, GSTU2, GSTU1, GSTF9, GSTF8, GSTF11, GSTU27, AT1G22430, AT1G22440, AT5G42250, HOT5

Subsystem: Metabolism of xenobiotics by cytochrome P450